Protoporphyrin-IX biosynthesis in Blochmanniella pennsylvanica (strain BPEN)

Class: Porphyrin-containing compound metabolism

Sub-pathway: coproporphyrinogen-III from 5-aminolevulinate
Step 2 of 4: Porphobilinogen deaminase, gene hemC (BPEN_601), UniProt Q491Z6, EC 2.5.1.61
  4 porphobilinogen + H2O = hydroxymethylbilane + 4 NH4(+) [RHEA:13185]
  Cofactors: dipyrromethane
  Function: Tetrapolymerization of the monopyrrole PBG into the hydroxymethylbilane pre-uroporphyrinogen in several discrete steps.
  Evidence for the pathway: by sequence model
